RHEA:78819: L-arginine:2-oxoglutarate transaminase

Enzyme classification: EC 2.6.1.125, L-arginine:2-oxoglutarate transaminase
Equation: L-arginine + 2-oxoglutarate = 5-guanidino-2-oxopentanoate + L-glutamate
Left side:
- L-arginine [L-argininium(1+)]: CHEBI:32682; formula C6H15N4O2, charge 1; SMILES NC(=[NH2+])NCCC[C@H]([NH3+])C(=O)[O-]
- 2-oxoglutarate [2-oxoglutarate(2−)]: CHEBI:16810; formula C5H4O5, charge -2; SMILES O=C([O-])CCC(=O)C(=O)[O-]
Right side:
- 5-guanidino-2-oxopentanoate [5-guanidino-2-oxopentanoic acid zwitterion]: CHEBI:58489; formula C6H11N3O3, charge 0; SMILES NC(=[NH2+])NCCCC(=O)C(=O)[O-]
- L-glutamate [L-glutamate(1−)]: CHEBI:29985; formula C5H8NO4, charge -1; SMILES [NH3+][C@@H](CCC(=O)[O-])C(=O)[O-]
Reaction SMILES (left to right): NC(=[NH2+])NCCC[C@H]([NH3+])C(=O)[O-].O=C([O-])CCC(=O)C(=O)[O-]>>NC(=[NH2+])NCCCC(=O)C(=O)[O-].[NH3+][C@@H](CCC(=O)[O-])C(=O)[O-]
Status: approved, chemically balanced.
Cross-references: MetaCyc RXN-7564

Enzymes curated in Swiss-Prot (1 proteins, 1 organisms):
- Streptomyces arginensis: argM, 3-methylarginine biosynthesis aminotransferase ArgM (M1T1K4; physiological direction left-to-right; experimental; PMID:24907335)

Literature: PMID:24907335, PMID:7426667
